Organism: Homo sapiens
Source: PhosphoSitePlus regulatory sites

Modified sites with a known effect (9):
- S77 phosphorylation: ETHQQVVsRIRAALN | domain PDZ | function: molecular association, regulation; intracellular localization | protein binding: SLC34A1 (disrupted); ADRA2B (disrupted) | PMID 17895247; 20571032
- T95 phosphorylation: LLVVDPEtDEQLQKL | function: phosphorylation | note: facilitates phosphorylation of S77 | PMID 20571032
- T156 phosphorylation: ELRPRLCtMKKGPSG | domain PDZ | function: molecular association, regulation; intracellular localization | process: cell growth, induced | protein binding: SKP2 (induced) | note: promotes cell proliferation; increased nuclear localization | PMID 25492869; 26862730
- S162 phosphorylation: CTMKKGPsGYGFNLH | domain PDZ | function: molecular association, regulation | protein binding: CFTR (disrupted) | PMID 12881487
- S280 phosphorylation: LAEAALEsPRPALVR | domain EBP50_C | function: molecular association, regulation; protein conformation | process: cell cycle regulation; cell growth, inhibited; apoptosis, induced; cytoskeletal reorganization; cell adhesion, inhibited | protein binding: ACTB (induced) | note: increased cell invasion, regulates invadopodial activity, cell proliferation inhibited, development of VM network, regulates metastatic potency and organotropism | PMID 23775624; 30326259
- S290 phosphorylation: PALVRSAsSDTSEEL | domain EBP50_C | function: molecular association, regulation; protein conformation | protein binding: SLC34A1 (induced) | note: regulates phosphate uptake by SLC34A1 | PMID 30696771
- S302 phosphorylation: EELNSQDsPPKQDST | domain EBP50_C | function: molecular association, regulation; protein conformation | process: cell cycle regulation; cell growth, inhibited; apoptosis, induced; cytoskeletal reorganization; cell adhesion, inhibited | protein binding: ACTB (induced) | note: increased cell invasion, regulates invadopodial activity, cell proliferation inhibited, development of VM network, regulates metastatic potency and organotropism | PMID 23775624; 30326259
- S339 phosphorylation: ERAHQKRsSKRAPQM | domain EBP50_C | function: molecular association, regulation | protein binding: CFTR (induced); Ezrin (disrupted) | PMID 17613530; 35140182
- S340 phosphorylation: RAHQKRSsKRAPQMD | domain EBP50_C | function: molecular association, regulation | protein binding: CFTR (induced); Ezrin (disrupted) | PMID 17613530; 35140182

Protein: NHERF1 (NHERF family PDZ scaffold protein 1)
Protein type: Adaptor/scaffold; Motility/polarity/chemotaxis
UniProt: O14745
